Organism: Glycine max (Soybean) (Glycine hispida)

Member: Probable bifunctional TENA-E protein, gene TENA_E (Glyma17g03600), UniProt Q9SWB6, EC 3.5.1.-, 3.5.99.2
  4-amino-5-aminomethyl-2-methylpyrimidine + H2O = 4-amino-5-hydroxymethyl-2-methylpyrimidine + NH4(+) [RHEA:31799]
  N-formyl-4-amino-5-aminomethyl-2-methylpyrimidine + H2O = 4-amino-5-aminomethyl-2-methylpyrimidine + formate [RHEA:46212]
  Function: May be involved in thiamine salvage.
  Evidence for the pathway: curator inference

Pathway: thiamine diphosphate biosynthesis (cofactor biosynthesis) in Glycine max (Soybean) (Glycine hispida).
